Ortholog: 3-aminoavenalumate diazotase
KEGG ortholog K27292
Symbol: avaA6
EC: 6.7.1.2

Functional classification
* KEGG Orthology (KO) > Not Included in Pathway or Brite > Unclassified: metabolism > Enzymes with EC numbers
* Enzymes > 6. Ligases > 6.7  Forming nitrogen-nitrogen bonds > 6.7.1  Forming diazo bonds > 6.7.1.2  3-aminoavenalumate diazotase

Cross-references
* COG: COG0318

References
* Kawai S et al. Bacterial Avenalumic Acid Biosynthesis Includes Substitution of an Aromatic Amino Group for Hydride by Nitrous Acid Dependent Diazotization. Angew Chem Int Ed Engl 61:e202211728 (2022) PMID:36115045
